Organism: Homo sapiens
Source: CollecTRI2
Regulator class: transcription cofactor
Content: signed links from curated resources and from text mining of abstracts (ExTRI2); counts in brackets are statements of an increase or a decrease

Activated targets (7):
- MKI67 (marker of proliferation Ki-67): ExTRI2; PMID 35096564
- SNAI1 (snail family transcriptional repressor 1): ExTRI2; PMID 35096564
- BCL2L1 (BCL2 like 1): ExTRI2; PMID 35096564
- VIM (vimentin): ExTRI2; PMID 35096564
- LIN28A (lin-28 RNA binding posttranscriptional regulator A): ExTRI2; PMID 35096564
- POU5F1 (POU class 5 homeobox 1): ExTRI2; PMID 35096564
- MIR590 (microRNA 590): ExTRI2 (2 up, 0 down); PMID 35096564

Repressed targets (1):
- BAX (BCL2 associated X, apoptosis regulator): ExTRI2; PMID 35096564

Targets with no sign in the literature, given a positive sign by the database's default rules (1):
- CD1B (CD1b molecule): ExTRI2; PMID 8215581

Regulator: MED10 (mediator complex subunit 10)
